MNXR119119: reaction in the MetaNetX namespace

Reaction: tylosin (MNXM1364104) + H(+) (MNXM1) + NADPH (MNXM738702) = NADP(+) (MNXM5) + relomycin (MNXM80657)
Mass and charge balanced.
EC numbers: 1.1.1

The same reaction in each source database:
- MetaCyc RXN-15072: relomycin + NADP+ <= tylosin + NADPH + H+
- ModelSEED rxn43843: NADP + dihydrotylosin = NADPH + H+ + Tylosin
